Organism: Homo sapiens

Regulation collected from pathway and interaction resources:
1. Signalling regulators without a cited paper, each activates [this gene product]: IL6 [Wang]
2. E2F4 (Transcription factor E2F4) regulates transcription of [this gene product] [HTRIdb; PMID 17531812]

Intercellular roles and location: intracellular

Target: NSA2
Identifier: O95478
Protein name: Ribosome biogenesis protein NSA2 homolog